Tissue level and signalling pathways for PGE2 is presented
Prostaglandin E2-induced colonic secretion in patients with and without colorectal neoplasia. Nicolai Kaltoft, et al. BMC Gastroenterol. 2010;10:9-9. PMC2824707, F1

The synthesis, control of tissue level and signalling pathways for PGE2 is presented. The control of tissue level of PGE2 is both through synthesis of PGE2 by the COX enzyme in and its export from pro-inflammatory cells as well as by the removal of PGE2 from the intercellular space by prostaglandin transporter, PGT, and the efficiency of catabolism of PGE2 by enzymes such as 15-prostaglandin dehydrogenease. For instance, expression of the COX-2 enzyme is regulated through many pathways of which several are affected in CRC. As examples of this, somatostatin, SS, has a dampening effect on COX-2 expression, while an autocrine pathway through an epidermal growth factor receptor, EGFR, an EP4 receptor, and microRNA stimulation increase the expression and/or activity of the enzyme. Furthermore, the activity in PGE2-signalling pathways may vary with the expression of the PGE2 receptor subtypes, EP1, EP2, EP3 and EP4, which is affected in CRC. Removal of PGE2 from the extracellular compartment around target cells is by diffusion to the blood stream and uptake and degradation in lung, liver and kidney endothelial cells. Different cellular signalling pathways for PGE2 operation are indicated in the target cell. The activity in various short-term and long-term pathways, as indicated in the target cell, is increased with the CRN/CRC conditions and therefore affecting a host of cell responses, including ion secretion. "Various responses" as mentioned in the figure refers to differentiation, proliferation, survival/apoptosis, exocrine secretion, altered immune response, invasiveness/metastasis, angiogenesis. Abbreviations: AA = arachidonic acid, CBR = carbonyl reductase - also involved in degradation of PGE2, COX1/2 = cyclooxygenase isoforms 1 and 2, EGFR = epidermal growth factor receptor, GPCR = G protein-coupled receptors, miRNA = microRNA, MRP4 = multi-drug resistance related polypeptide 4 - example of an ABC export pump, 15-PGDH = 15-prostaglandin dehydrogenase, PGT = prostaglandin transporter, PL = phospholipid, PLA2 = phospholipase A2, RTK = tyrosine kinase receptor pathway, SS = somatostatin, sst3/5 = somatostatin subtype receptor 3 or 5.

Possible Homo sapiens genes, matched automatically to the figure's text: EGFR, MT-CO1, CTNNB1
Possible Mus musculus genes, matched automatically to the figure's text: Loca1, pl, Egfr, ac, mt-Co1, ras, Ctnnb1
